Signaling transduction pathways of regulating autophagy
Exploring the bi‐directional relationship between autophagy and Alzheimer’s disease. Huang Kuang, et al. CNS Neurosci Ther. 2020 Feb;26(2):155-166. PMC6978262, F1

The signaling transduction pathways of regulating autophagy. The autophagy can be regulated by two pathways: mTOR‐dependent pathway and mTOR‐independent pathway. The mTOR is the core molecule in regulating autophagy, and phosphorylation of mTOR can lead to the phosphorylation of P70S6K1 which is a subtrate protein of mTOR, thereby inhibiting autophagy. In a physiological situation, the autophagy can be activated by some factors such as chronic stress, starvation, and GCs via inhibiting the expression of mTOR. The PI3K/Akt/mTOR and TRPML1/PPARγ/AMPK/mTOR are negnative and positive pathways in regulating autophagy respectively, inhibition and activation of the two pathways can activate autophagy. Besides, the Dihydroceramide is a newly positive regulator of autophagy via mTOR. ROS induces autophagy through both mTOR‐dependent and independent pathways. The inflammatory activation of microglia also plays a role in activating autophagy. Others, the TyrRS/PARP1/SIRT1 and TRPM7/CaMKKβ/AMPK are two positive pathways in regulating autophagy

Candidate Homo sapiens genes, from OCR of the figure and alias matching: MTOR, ULK1, TRPM7
Candidate Mus musculus genes, from OCR of the figure and alias matching: Mtor, Ulk1, Trpm7
